Pathway: putrescine biosynthesis via agmatine pathway
Organism: Shigella boydii serotype 18 (strain CDC 3083-94 / BS512)

Class: Amine and polyamine biosynthesis

Sub-pathway: putrescine from agmatine
Step 1 of 1: Agmatinase, gene speB (SbBS512_E3370), UniProt B2U0V8, EC 3.5.3.11
  agmatine + H2O = urea + putrescine [RHEA:13929]
  Cofactors: Mn(2+)
  Evidence for the pathway: by sequence model
